PINX1: pathway-derived functional interactions
Reactome functional interaction network. Organism: Homo sapiens.

PINX1 is functionally linked, without direction, to [same complex, shared input] DKC1, HSP90AA1, PTGES3, TERT.